MNXR106184: Resistance-Nodulation-Cell Division (RND)

Reaction: hydrogencarbonate [side 1] + Glutathionyl-leuc4 [side 1] + Prostaglandin E3 [side 2] = hydrogencarbonate [side 2] + Glutathionyl-leuc4 [side 2] + Prostaglandin E3 [side 1]
Mass and charge balanced. Transport between compartments.
Compounds:
- hydrogencarbonate (MNXM1094693; chebi:17544), CHO3, charge -1, SMILES [H]OC(=O)[O-]
- Glutathionyl-leuc4 (MNXM162246; biggM:HC02199)
- Prostaglandin E3 (MNXM740256; biggM:HC02213), C20H29O5, charge -1, SMILES CC/C=C\C[C@H](O)C=C[C@H]1[C@H](O)CC(=O)[C@@H]1C/C=C\CCCC(=O)[O-]
EC numbers: 2.A.60.1.5

The same reaction in each source database:
- BiGG r2287 (Resistance-Nodulation-Cell Division (RND)): Bicarbonate [extracellular] + Glutathionyl-leuc4 [extracellular] + Prostaglandin E3 [cytosol] = Bicarbonate [cytosol] + Glutathionyl-leuc4 [cytosol] + Prostaglandin E3 [extracellular]
